Reactions and enzymes of one metabolic pathway
1. UDP-alpha-D-glucose + (S)-4-hydroxymandelonitrile = UDP + (S)-4-hydroxymandelonitrile beta-D-glucoside
   enzyme: cyanohydrin beta-glucosyltransferase (EC 2.4.1.85)
   note: natural substrates
   ids: KEGG R04296; MetaCyc RXN-743; BRENDA BR44255
2. (E)-4-hydroxyphenylacetaldehyde oxime = (Z)-4-hydroxyphenylacetaldehyde oxime
   enzyme: 4-hydroxyphenylacetaldehyde oxime monooxygenase (EC 1.14.14.37); no enzyme assigned
   note: natural substrates
   ids: MetaCyc RXN-18144; BRENDA BR51799
3. (4-hydroxyphenyl)acetonitrile + dioxygen + reduced [NADPH-hemoprotein reductase] = (S)-4-hydroxymandelonitrile + H2O + oxidized [NADPH-hemoprotein reductase]
   enzyme: hydroxyphenylacetonitrile 2-monooxygenase (EC 1.14.13.42)
   note: This enzyme is involved in the biosynthesis of the cyanogenic glucoside |FRAME: CPD-1042| in sorghum, along with |FRAME:TYROSINE-N-MONOOXYGENASE-RXN "EC 1.14.13.41, tyrosine N-monooxygenase"| and |FRAME: RXN-743 "EC 2.4.1.85, cyanohydrin β-glucosyltransferase"|.; natural substrates, generic, protein
   ids: MetaCyc 1.14.13.42-RXN
4. N-hydroxy-L-tyrosine + dioxygen + reduced [NADPH-hemoprotein reductase] = N,N-dihydroxy-L-tyrosine + oxidized [NADPH-hemoprotein reductase] + H2O
   enzyme: no enzyme assigned
   note: natural substrates, generic, protein
   ids: MetaCyc RXN-7748
5. L-tyrosine + dioxygen + reduced [NADPH-hemoprotein reductase] = N-hydroxy-L-tyrosine + H2O + oxidized [NADPH-hemoprotein reductase] + H+
   enzyme: no enzyme assigned
   note: natural substrates, generic, protein
   ids: MetaCyc TYROSINE-N-MONOOXYGENASE-RXN
6. (Z)-4-hydroxyphenylacetaldehyde oxime = 4-hydroxyphenylacetonitrile + H2O
   enzyme: no enzyme assigned; 4-hydroxyphenylacetaldehyde oxime monooxygenase (EC 1.14.14.37)
   note: second step of three-step reaction (see R05728, R11442+R04306+R02708)   subsequently R02708; This enzyme is involved in the biosynthesis of the cyanogenic glucoside |FRAME: CPD-1042| in sorghum, along with |FRAME:TYROSINE-N-MONOOXYGENASE-RXN "EC 1.14.13.41, tyrosine N-monooxygenase"| and |FRAME: RXN-743 "EC 2.4.1.85, cyanohydrin β-glucosyltransferase"|.; natural substrates
   ids: KEGG R04306; MetaCyc RXN-12240; BRENDA BR51800
7. N,N-dihydroxy-L-tyrosine = (E)-[4-hydroxyphenylacetaldehyde oxime] + CO2 + H2O
   enzyme: tyrosine N-monooxygenase (EC 1.14.14.36); no enzyme assigned
   note: second step of two-step reaction (R04460+R07190 or R06585), following after R04460   and last step of three-step reaction (see R10671, R00730+R04460+R07190); natural substrates
   ids: KEGG R07190; MetaCyc RXN-7749; BRENDA BR47357
Gene names in square brackets are Swiss-Prot proteins with that EC number.

Pathway: dhurrin biosynthesis (MetaCyc pathway; reactions matched in BKMS-react)